Regulator: letrozole
Type: chemical
Organism: Homo sapiens
Identifier: CHEBI:6413

Targets:
- letrozole (chemical) down-regulates CYP19A1 by chemical inhibition. Other